MNXR178932: TRANS-RXNAVI-26524.ce.brachyexp.L-FUCULOSE_L-FUCULOSE

Reaction: PMF (MNXM01) [side 1] + L-fuculose (MNXM1101253) [side 1] = PMF (MNXM01) [side 2] + L-fuculose (MNXM1101253) [side 2]
Mass and charge balanced. Transport between compartments.

The same reaction in each source database:
- ModelSEED rxn29647 (TRANS-RXNAVI-26524.ce.brachyexp.L-FUCULOSE_L-FUCULOSE): H+ [outside] + L-Fuculose [outside] = H+ [inside] + L-Fuculose [inside]
